PCDHB8 (Homo sapiens): relations recorded in Comparative Toxicogenomics Database

PCDHB8 is affected by N(alpha)-methyl-L-tryptophan [PMID 31054353]; S-(1,2-dichlorovinyl)-L-cysteine [PMID 35811015]; aflatoxin B1 [PMID 27153756]; benzo[a]pyrene [PMID 27901495, 30157460]; cadmium atom [PMID 35301059]; cyclosporin A [PMID 20106945]; lead(0) [PMID 33194959]; lipopolysaccharide [PMID 35811015]; propanal [PMID 26079696]; valproic acid [PMID 29154799].